Flufenisal (USAN/INN)
KEGG drug D04206

## Properties
- Formula: C15H11FO4
- Exact mass: 274.0641
- Mol weight: 274.24

## Efficacy
- Analgesic

## Class
- Anti-inflammatory
- DG01504  Nonsteroidal anti-inflammatory drug (NSAID)
- DG01909  Anti-inflammatory drug, salicylic acid derivatives

## Classification
- Drug groups > Anti-inflammatory > DG01504  Nonsteroidal anti-inflammatory drug (NSAID) > DG01909  Anti-inflammatory drug, salicylic acid derivatives

## Cross-references
- CAS: 22494-27-5
- PubChem: 47206152
- LigandBox: D04206
- NIKKAJI: J11.499E
